EC 6.5.1.2: DNA ligase (NAD+) (BRENDA) (part 9 of 9)
Reaction: ATP + (deoxyribonucleotide)n-3'-hydroxyl + 5'-phospho-(deoxyribonucleotide)m = (deoxyribonucleotide)n+m + AMP + beta-nicotinamide D-nucleotide

Application:
- analysis (DNA ligase can be used to determine the ability of other enzymes to act at nicks and gaps in duplex DNA molecules); Escherichia coli [Engler 1982]
- analysis (DNA ligase can be used to study the primary and secondary structure of DNA molecules); Escherichia coli [Engler 1982]
- analysis (DNA ligase is an essential reagent in studies on nucleic acid structure and metabolism); Escherichia coli [Engler 1982]
- analysis (DNA ligase, in combination with polynucleotide kinase, can be used to identify 3'- and 5'-end groups at single-strand interruptions by nearest neighbor analysis); Escherichia coli [Engler 1982]
- analysis (high-throughput assay for the adenylation reaction of bacterial DNA ligase); Escherichia coli [Miesel 2007]
- biotechnology (LigN is unique amongst DNA ligase enzymes in displaying maximal DNA strand joining activity at above 3 M salt levels. As such the LigN enzyme has potential both as a novel tool for biotechnology and as a model enzyme for studying the adaptation of proteins to high intracellular salt levels); Haloferax volcanii [Poidevin 2006]
- medicine (NAD+-dependent ligases can serve as a valuable target in the development if chemotherapeutics for the treatment of numerous human ailments); Escherichia coli [Dwivedi 2008]
- medicine (NAD+-dependent ligases can serve as a valuable target in the development of chemotherapeutics for the treatment of numerous human ailments); Thermus filiformis, Enterococcus faecalis, Geobacillus stearothermophilus, Mycobacterium tuberculosis [Dwivedi 2008]
- medicine (although NAD+-dependent DNA ligase is essential for mycobacterial viability, only low levels of protein are required for growth. very efficient inhibition of enzyme activity would be required if NAD+-dependent DNA ligase is to be useful as an antibiotic target in mycobacteria); Mycolicibacterium smegmatis [Korycka-Machala 2007]
- medicine (potential target for antibiotics); Thermus filiformis, Escherichia coli, Thermus scotoductus [Lee 2000b, Sriskanda 2002, Georlette 2003]
- medicine (potential target for antibiotics due to the fact that eukaryotic cells use ATP instead of NAD+ as cofactor for DNA-ligase); Geobacillus stearothermophilus [Singleton 1999]
- medicine (potential target for antiobiotics); Escherichia coli [Brotz-Oesterhelt 2003]
- synthesis (DNA ligase is an indispensible reagent in the chemical synthesis of double-stranded DNA of specific nucleotide sequence); Escherichia coli [Engler 1982]
- synthesis (DNA ligase is used for cDNA cloning by replacement synthesis); Escherichia coli [Maunders 1993]
- synthesis (an important use of DNA ligase is the preparation of recombinant DNA molecules for use in the cloning of DNA); Escherichia coli [Engler 1982]

Names used:
- beta-NAD+ -dependent DNA ligase; Staphylococcus aureus, Haemophilus influenzae, Escherichia coli, Streptococcus pneumoniae, Mycobacterium tuberculosis [Pergolizzi 2016]
- beta-NAD+-dependent DNA ligase; Mycoplasma pneumoniae [Pergolizzi 2016]
- DNA ligase; Escherichia coli, Enterococcus faecalis, Thermus filiformis [Vacek 2008, Li 2008, Pascal 2008]
- LigA; Escherichia coli, Mycobacterium tuberculosis, Mycolicibacterium smegmatis, Enterococcus faecalis, Thermus filiformis, Streptococcus pneumoniae, Geobacillus stearothermophilus, Deinococcus radiodurans, Staphylococcus aureus, Haemophilus influenzae, Mycoplasma pneumoniae, Thermotoga maritima, Wolbachia sp. subsp. Brugia malayi, Gluconobacter oxydans, Desulfovibrio vulgaris, Syntrophotalea carbinolica, Oleidesulfovibrio alaskensis, Synechococcus elongatus, Lawsonia intracellularis [Zauner 2005, Wilkinson 2005, Gong 2004, Zhu 2005, Lavesa-Curto 2004, Korycka-Machala 2007, Nandakumar 2007, Vacek 2008, Li 2008, Pascal 2008, Meier 2008, Wang 2008, Dube 2008, Dwivedi 2008, Le 2008, Han 2009, Shuman 2009, Singh 2010, Mills 2011, Le 2010, Akhoon 2011, Stokes 2011, Wang 2012, Surivet 2012, Murphy-Benenato 2014]
- LigA; further papers [Shrivastava 2015, Murphy-Benenato 2015, Pergolizzi 2016, Shapiro 2014, Sorci 2014, Korycka-Machala 2017, Chauleau 2016, Yadav 2015, Hale 2015]
- LigN; Haloferax volcanii [Poidevin 2006, Zhao 2006, Giroux 2015]
- MimiLIG; Mimivirus [Benarroch 2006]
- MsEPV DNA ligase; Melanoplus sanguinipes [Lu 2004]
- MtuLigA; Mycobacterium tuberculosis [Gong 2004, Srivastava 2005, Srivastava 2007, Dube 2008]
- NAD(+)-dependent DNA ligase; Deinococcus radiodurans, Mycobacterium tuberculosis, Escherichia coli [Le 2008, Yadav 2015, Pergolizzi 2015]
- NAD+ dependent DNA ligase; Mycobacterium tuberculosis [Singh 2010]
- NAD+ DNA ligase; Mycobacterium tuberculosis [Korycka-Machala 2017]
- NAD+-dependent DNA ligase; Escherichia coli, Thermus filiformis, Mycobacterium tuberculosis, Enterococcus faecalis, Haloferax volcanii, Streptococcus pneumoniae, Geobacillus stearothermophilus, Staphylococcus aureus, Thermus aquaticus, Thermus thermophilus, Haemophilus influenzae, Mycoplasma pneumoniae, Thermotoga maritima, Wolbachia sp. subsp. Brugia malayi [Zauner 2005, Jeon 2004, Zhu 2005, Srivastava 2005, Gajiwala 2004, Tomkinson 2006, Nandakumar 2007, Zhao 2006, Srivastava 2007, Pascal 2008, Meier 2008, Wang 2008, Dube 2008, Dwivedi 2008, Han 2009, Luan 2010, Ignatov 2009, Shuman 2009, Mills 2011, Le 2010, Shapiro 2011, Akhoon 2011, He 2011, Stokes 2011, Shrivastava 2015]
- NAD+-dependent DNA ligase; further papers [Murphy-Benenato 2015, Pergolizzi 2016, Shapiro 2014, Giroux 2015, Chauleau 2016, Hale 2015]
- NAD+-dependent DNA ligase A; Mycobacterium tuberculosis [Korycka-Machala 2017]
- NAD-dependent DNA ligase; Brachyspira hyodysenteriae, Amsacta moorei entomopoxvirus, Acanthamoeba polyphaga Mimivirus, Aquifex aeolicus VF5, Sorangium cellulosum, Acidithiobacillus ferrooxidans ATCC 23270, Melanoplus sanguinipes entomopoxvirus, Invertebrate iridescent virus 6, Aedes taeniorhynchus iridescent virus, Ralstonia phage phiRSL1, Lentisphaera araneosa HTCC2155, Marinobacter sp. ELB17, Desulfatibacillum alkenivorans AK-01, Desulfuromonas acetoxidans DSM 684, Natronomonas pharaonis DSM 2160, Haloquadratum walsbyi DSM 16790, Ostreococcus lucimarinus CCE9901, Rickettsia felis URRWXCal2, Methylacidiphilum infernorum V4, Nitratiruptor sp. SB155-2, Candidatus Blochmannia floridanus, Leptotrichia buccalis C-1013-b, Dictyostelium discoideum AX4, Borrelia hermsii HS1, Bacillus thuringiensis Bt407, Clostridium carboxidivorans P7, Plesiocystis pacifica SIR-1, Streptococcus pneumoniae, Gluconobacter oxydans, Desulfovibrio vulgaris, Thermotoga maritima, Syntrophotalea carbinolica, Oleidesulfovibrio alaskensis, Synechococcus elongatus, Lawsonia intracellularis, Escherichia coli [Yutin 2009, Jahic 2012, Sorci 2014, Konomura 2017]
- NDL; Staphylococcus aureus, Haemophilus influenzae, Escherichia coli, Streptococcus pneumoniae, Mycobacterium tuberculosis, Mycoplasma pneumoniae [Pergolizzi 2016]
- Rv3014c; Mycobacterium tuberculosis [Srivastava 2005, Srivastava 2007, Dube 2008]
- T4 DNA ligase; Tequatrovirus T4 [Doi 2010]
- Taq DNA ligase; Thermus aquaticus [Doi 2010]
- wBm-LigA; Wolbachia endosymbiont of Brugia malayi [Shrivastava 2012]

References:
[Engler 1982] Engler, M.J.; Richardson, C.C. DNA ligases (1982), The Enzymes, 3rd Ed. (Boyer, P. D. , ed. ), 15, 3-29.
[Maunders 1993] Maunders, M.J. DNA and RNA ligases (EC 6.5.1.1, EC 6.5.1.2, and EC 6.5.1.3) (1993), Methods Mol. Biol., 16, 213-230.
[Lee 2000b] Lee, J.Y.; Chang, C.; Song, H.K.; Moon, J.; Yang, J.K.; Kim, H.K.; Kwon, S.T.; Suh, S.W. Crystal structure of NAD+-dependent DNA ligase: modular architecture and functional implications (2000), EMBO J., 19, 1119-1129.
[Sriskanda 2002] Sriskanda, V.; Shuman, S. Conserved residues in domain Ia are required for the reaction of Escherichia coli DNA ligase with NAD+ (2002), J. Biol. Chem., 277, 9695-9700.
[Brotz-Oesterhelt 2003] Brotz-Oesterhelt, H.; Knezevic, I.; Bartel, S.; Lampe, T.; Warnecke-Eberz, U.; Ziegelbauer, K.; Habich, D.; Labischinski, H. Specific and potent inhibition of NAD+-dependent DNA ligase by pyridochromanones (2003), J. Biol. Chem., 278, 39435-39442.
[Georlette 2003] Georlette, D.; Blaise, V.; Dohmen, C.; Bouillenne, F.; Damien, B.; Depiereux, E.; Gerday, C.; Uversky, V.N.; Feller, G. Cofactor Binding modulates the conformational stabilities and unfolding patterns of NAD+-dependent DNA ligases from Escherichia coli and Thermus scotoductus (2003), J. Biol. Chem., 278, 49945-49953.
[Singleton 1999] Singleton, M.R.; Hakansson, K.; Timson, D.J.; Wigley, D.B. Structure of the adenylation domain of an NAD+-dependent DNA ligase (1999), Structure, 7, 35-42.
[Zauner 2005] Zauner, G.; Wang, Y.; Lavesa-Curto, M.; MacDonald, A.; Mayes, A.G.; Bowater, R.P.; Butt, J.N. Tethered DNA hairpins facilitate electrochemical detection of DNA ligation (2005), Analyst, 130, 345-349.
[Lu 2004] Lu, J.; Tong, J.; Feng, H.; Huang, J.; Afonso, C.L.; Rock, D.L.; Barany, F.; Cao, W. Unique ligation properties of eukaryotic NAD+-dependent DNA ligase from Melanoplus sanguinipes entomopoxvirus (2004), Biochim. Biophys. Acta, 1701, 37-48.
[Wilkinson 2005] Wilkinson, A.; Smith, A.; Bullard, D.; Lavesa-Curto, M.; Sayer, H.; Bonner, A.; Hemmings, A.; Bowater, R. Analysis of ligation and DNA binding by Escherichia coli DNA ligase (LigA) (2005), Biochim. Biophys. Acta, 1749, 113-122.
[Jeon 2004] Jeon, H.J.; Shin, H.J.; Choi, J.J.; Hoe, H.S.; Kim, H.K.; Suh, S.W.; Kwon, S.T. Mutational analyses of the thermostable NAD+-dependent DNA ligase from Thermus filiformis (2004), FEMS Microbiol. Lett., 237, 111-118.
[Gong 2004] Gong, C.; Martins, A.; Bongiorno, P.; Glickman, M.; Shuman, S. Biochemical and genetic analysis of the four DNA ligases of mycobacteria (2004), J. Biol. Chem., 279, 20594-20606.
[Zhu 2005] Zhu, H.; Shuman, S. Structure-guided mutational analysis of the nucleotidyltransferase domain of Escherichia coli NAD+-dependent DNA ligase (LigA) (2005), J. Biol. Chem., 280, 12137-12144.
[Srivastava 2005] Srivastava, S.K.; Tripathi, R.P.; Ramachandran, R. NAD+-dependent DNA ligase (Rv3014c) from Mycobacterium tuberculosis. Crystal structure of the adenylation domain and identification of novel inhibitors (2005), J. Biol. Chem., 280, 30273-30281.
[Lavesa-Curto 2004] Lavesa-Curto, M.; Sayer, H.; Bullard, D.; MacDonald, A.; Wilkinson, A.; Smith, A.; Bowater, L.; Hemmings, A.; Bowater, R.P. Characterization of a temperature-sensitive DNA ligase from Escherichia coli (2004), Microbiology, 150, 4171-4180.
[Gajiwala 2004] Gajiwala, K.S.; Pinko, C. Structural rearrangement accompanying NAD+ synthesis within a bacterial DNA ligase crystal (2004), Structure, 12, 1449-1459.
[Miesel 2007] Miesel, L.; Kravec, C.; Xin, A.T.; McMonagle, P.; Ma, S.; Pichardo, J.; Feld, B.; Barrabee, E.; Palermo, R. A high-throughput assay for the adenylation reaction of bacterial DNA ligase (2007), Anal. Biochem., 366, 9-17.
[Korycka-Machala 2007] Korycka-Machala, M.; Rychta, E.; Brzostek, A.; Sayer, H.R.; Rumijowska-Galewicz, A.; Bowater, R.P.; Dziadek, J. Evaluation of NAD+-dependent DNA ligase of mycobacteria as a potential target for antibiotics (2007), Antimicrob. Agents Chemother., 51, 2888-2897.
[Poidevin 2006] Poidevin, L.; MacNeill, S.A. Biochemical characterisation of LigN, an NAD+-dependent DNA ligase from the halophilic euryarchaeon Haloferax volcanii that displays maximal in vitro activity at high salt concentrations (2006), BMC Mol. Biol., 7, 44.
[Tomkinson 2006] Tomkinson, A.E.; Vijayakumar, S.; Pascal, J.M.; Ellenberger, T. DNA ligases: Structure, reaction mechanism, and function (2006), Chem. Rev., 106, 687-699.
[Nandakumar 2007] Nandakumar, J.; Nair, P.A.; Shuman, S. Last stop on the road to repair: structure of E. coli DNA ligase bound to nicked DNA-adenylate (2007), Mol. Cell, 26, 257-271.
[Zhao 2006] Zhao, A.; Gray, F.C.; MacNeill, S.A. ATP- and NAD+-dependent DNA ligases share an essential function in the halophilic archaeon Haloferax volcanii (2006), Mol. Microbiol., 59, 743-752.
[Srivastava 2007] Srivastava, S.K.; Dube, D.; Kukshal, V.; Jha, A.K.; Hajela, K.; Ramachandran, R. NAD+-dependent DNA ligase (Rv3014c) from Mycobacterium tuberculosis: novel structure-function relationship and identification of a specific inhibitor (2007), Proteins, 69, 97-111.
[Benarroch 2006] Benarroch, D.; Shuman, S. Characterization of mimivirus NAD+-dependent DNA ligase (2006), Virology, 353, 133-143.
[Vacek 2008] Vacek, J.; Cahova, K.; Palecek, E.; Bullard, D.R.; Lavesa-Curto, M.; Bowater, R.P.; Fojta, M. Label-free electrochemical monitoring of DNA ligase activity (2008), Anal. Chem., 80, 7609-7613.
[Li 2008] Li, J.; Jiang, J.H.; Xu, X.M.; Chu, X.; Jiang, C.; Shen, G.; Yu, R.Q. Simultaneous identification of point mutations via DNA ligase-mediated gold nanoparticle assembly (2008), Analyst, 133, 939-945.
[Pascal 2008] Pascal, J.M. DNA and RNA ligases: structural variations and shared mechanisms (2008), Curr. Opin. Struct. Biol., 18, 96-105.
[Meier 2008] Meier, T.I.; Yan, D.; Peery, R.B.; McAllister, K.A.; Zook, C.; Peng, S.B.; Zhao, G. Identification and characterization of an inhibitor specific to bacterial NAD+-dependent DNA ligases (2008), FEBS J., 275, 5258-5271.
[Wang 2008] Wang, L.K.; Nair, P.A.; Shuman, S. Structure-guided mutational analysis of the OB, HhH, and BRCT domains of Escherichia coli DNA ligase (2008), J. Biol. Chem., 283, 23343-23352.
[Dube 2008] Dube, D.; Kukshal, V.; Srivastava, S.K.; Tripathi, R.P.; Ramachandran, R. NAD+-dependent DNA ligase (Rv3014c) from M. tuberculosis: Strategies for inhibitor design (2008), Med. Chem. Res., 17, 189-198.
[Dwivedi 2008] Dwivedi, N.; Dube, D.; Pandey, J.; Singh, B.; Kukshal, V.; Ramachandran, R.; Tripathi, R.P. NAD+-dependent DNA ligase: a novel target waiting for the right inhibitor (2008), Med. Res. Rev., 28, 545-568.
[Le 2008] Le, D.; Hua, X.; Huang, L.; Gao, G.; Lu, H.; Xu, Z.; Tian, B.; Hua, Y. Biochemical characterization of two DNA ligases from Deinococcus radiodurans (2008), Protein Pept. Lett., 15, 600-605.
[Han 2009] Han, S.; Chang, J.S.; Griffor, M. Structure of the adenylation domain of NAD+-dependent DNA ligase from Staphylococcus aureus (2009), Acta Crystallogr. Sect. F, 65, 1078-1082.
[Luan 2010] Luan, Q.; Xue, Y.; Yao, X.; Lu, W. Hairpin DNA probe based surface plasmon resonance biosensor used for the activity assay of E. coli DNA ligase (2010), Analyst, 135, 414-418.
[Ignatov 2009] Ignatov, K.B.; Kramarov, V.M. DNA ligases from thermophilic bacteria enhance PCR amplification of long DNA sequences (2009), Biochemistry, 74, 557-561.
[Yutin 2009] Yutin, N.; Koonin, E.V. Evolution of DNA ligases of nucleo-cytoplasmic large DNA viruses of eukaryotes: a case of hidden complexity (2009), Biol. Direct, 4, 51.
[Doi 2010] Doi, A.; Pack, S.P.; Makino, K. Comparison of the molecular influences of NO-induced lesions in DNA strands on the reactivity of polynucleotide kinases, DNA ligases and DNA polymerases (2010), J. Biochem., 147, 697-703.
[Shuman 2009] Shuman, S. DNA ligases: progress and prospects (2009), J. Biol. Chem., 284, 17365-17369.
[Singh 2010] Singh, V.; Somvanshi, P. Toward the virtual screening of potential drugs in the homology modeled NAD+ dependent DNA ligase from Mycobacterium tuberculosis (2010), Protein Pept. Lett., 17, 269-276.
[Mills 2011] Mills, S.D.; Eakin, A.E.; Buurman, E.T.; Newman, J.V.; Gao, N.; Huynh, H.; Johnson, K.D.; Lahiri, S.; Shapiro, A.B.; Walkup, G.K.; Yang, W.; Stokes, S.S. Novel bacterial NAD+-dependent DNA ligase inhibitors with broad-spectrum activity and antibacterial efficacy in vivo (2011), Antimicrob. Agents Chemother., 55, 1088-1096.
[Le 2010] Le, Y.; Peng, J.; Pei, J.; Li, H.; Duan, Z.; Shao, W. Properties of an NAD+-dependent DNA ligase from the hyperthermophile Thermotoga maritima and its application in PCR amplification of long DNA fragments (2010), Enzyme Microb. Technol., 46, 113-117.
[Shapiro 2011] Shapiro, A.B.; Eakin, A.E.; Walkup, G.K.; Rivin, O. A high-throughput fluorescence resonance energy transfer-based assay for DNA ligase (2011), J. Biomol. Screen., 16, 486-493.
[Akhoon 2011] Akhoon, B.A.; Gupta, S.K.; Dhaliwal, G.; Srivastava, M.; Gupta, S.K. Virtual screening of specific chemical compounds by exploring E.coli NAD+-dependent DNA ligase as a target for antibacterial drug discovery (2011), J. Mol. Model., 17, 265-273.
[He 2011] He, X.; Ni, X.; Wang, Y.; Wang, K.; Jian, L. Electrochemical detection of nicotinamide adenine dinucleotide based on molecular beacon-like DNA and E. coli DNA ligase (2011), Talanta, 83, 937-942.
[Jahic 2012] Jahic, H.; Liu, C.F.; Thresher, J.; Livchak, S.; Wang, H.; Ehmann, D.E. The kinetic mechanism of S. pneumoniae DNA ligase and inhibition by adenosine-based antibacterial compounds (2012), Biochem. Pharmacol., 84, 654-660.
[Stokes 2011] Stokes, S.S.; Huynh, H.; Gowravaram, M.; Albert, R.; Cavero-Tomas, M.; Chen, B.; Harang, J.; Loch, J.T.; Lu, M.; Mullen, G.B.; Zhao, S.; Liu, C.F.; Mills, S.D. Discovery of bacterial NAD+-dependent DNA ligase inhibitors: optimization of antibacterial activity (2011), Bioorg. Med. Chem. Lett., 21, 4556-4560.
[Wang 2012] Wang, T.; Duncan, L.; Gu, W.; ODowd, H.; Wei, Y.; Perola, E.; Parsons, J.; Gross, C.H.; Moody, C.S.; Arends, S.J.; Charifson, P.S. Design, synthesis and biological evaluation of potent NAD+-dependent DNA ligase inhibitors as potential antibacterial agents. Part 2: 4-amino-pyrido[2,3-d]pyrimidin-5(8H)-ones (2012), Bioorg. Med. Chem. Lett., 22, 3699-3703.
[Surivet 2012] Surivet, J.P.; Lange, R.; Hubschwerlen, C.; Keck, W.; Specklin, J.L.; Ritz, D.; Bur, D.; Locher, H.; Seiler, P.; Strasser, D.S.; Prade, L.; Kohl, C.; Schmitt, C.; Chapoux, G.; Ilhan, E.; Ekambaram, N.; Athanasiou, A.; Knezevic, A.; Sabato, D.; Chambovey, A.; Gaertner, M.; Enderlin, M.; Boehme, M.; Sipp, S.i.p.p.e. Structure-guided design, synthesis and biological evaluation of novel DNA ligase inhibitors with in vitro and in vivo anti-staphylococcal activity (2012), Bioorg. Med. Chem. Lett., 22, 6705-6711.
[Murphy-Benenato 2014] Murphy-Benenato, K.; Wang, H.; McGuire, H.M.; Davis, H.E.; Gao, N.; Prince, D.B.; Jahic, H.; Stokes, S.S.; Boriack-Sjodin, P.A. Identification through structure-based methods of a bacterial NAD(+)-dependent DNA ligase inhibitor that avoids known resistance mutations (2014), Bioorg. Med. Chem. Lett., 24, 360-366.
[Shrivastava 2012] Shrivastava, N.; Nag, J.K.; Misra-Bhattacharya, S. Molecular characterization of NAD+-dependent DNA ligase from Wolbachia endosymbiont of lymphatic filarial parasite Brugia malayi (2012), PLoS ONE, 7, e41113.
[Shrivastava 2015] Shrivastava, N.; Nag, J.K.; Pandey, J.; Tripathi, R.P.; Shah, P.; Siddiqi, M.I.; Misra-Bhattacharya, S. Homology modeling of NAD+-dependent DNA ligase of the Wolbachia endosymbiont of Brugia malayi and its drug target potential using dispiro-cycloalkanones (2015), Antimicrob. Agents Chemother., 59, 3736-3747 .
[Murphy-Benenato 2015] Murphy-Benenato, K.E.; Gingipalli, L.; Boriack-Sjodin, P.A.; Martinez-Botella, G.; Carcanague, D.; Eyermann, C.J.; Gowravaram, M.; Harang, J.; Hale, M.R.; Ioannidis, G.; Jahic, H.; Johnstone, M.; Kutschke, A.; Laganas, V.A.; Loch, J.T.; Miller, M.D.; Oguto, H.; Patel, S.J. Negishi cross-coupling enabled synthesis of novel NAD+-dependent DNA ligase inhibitors and SAR development (2015), Bioorg. Med. Chem. Lett., 25, 5172-5177 .
[Pergolizzi 2016] Pergolizzi, G.; Wagner, G.K.; Bowater, R.P. Biochemical and structural characterisation of DNA ligases from bacteria and archaea (2016), Biosci. Rep., 36, e00391 .
[Shapiro 2014] Shapiro, A.B. Complete steady-state rate equation for DNA ligase and its use for measuring product kinetic parameters of NAD+-dependent DNA ligase from Haemophilus influenzae (2014), BMC Res. Notes, 7, 287 .
[Sorci 2014] Sorci, L.; Ruggieri, S.; Raffaelli, N. NAD homeostasis in the bacterial response to DNA/RNA damage (2014), DNA Repair, 23, 17-26 .
[Giroux 2015] Giroux, X.; MacNeill, S.A. Inhibiting NAD+-dependent DNA ligase activity with 2-(cyclopentyloxy)-5'-deoxyadenosine (CPOdA) offers a new tool for DNA replication and repair studies in the model archaeon Haloferax volcanii (2015), FEMS Microbiol. Lett., 362, pii: fnv181 .
[Korycka-Machala 2017] Korycka-Machala, M.; Nowosielski, M.; Kuron, A.; Rykowski, S.; Olejniczak, A.; Hoffmann, M.; Dziadek, J. Naphthalimides selectively inhibit the activity of bacterial, replicative DNA ligases and display bactericidal effects against tubercle bacilli (2017), Molecules, 22, pii: E154 .
[Chauleau 2016] Chauleau, M.; Shuman, S. Kinetic mechanism and fidelity of nick sealing by Escherichia coli NAD+-dependent DNA ligase (LigA) (2016), Nucleic Acids Res., 44, 2298-2309 .
[Konomura 2017] Konomura, N.; Arai, N.; Shinohara, T.; Kobayashi, J.; Iwasaki, W.; Ikawa, S.; Kusano, K.; Shibata, T. Rad51 and RecA juxtapose dsDNA ends ready for DNA ligase-catalyzed end-joining under recombinase-suppressive conditions (2017), Nucleic Acids Res., 45, 337-352 .
[Yadav 2015] Yadav, N.; Khanam, T.; Shukla, A.; Rai, N.; Hajela, K.; Ramachandran, R. Tricyclic dihydrobenzoxazepine and tetracyclic indole derivatives can specifically target bacterial DNA ligases and can distinguish them from human DNA ligase I (2015), Org. Biomol. Chem., 13, 5475-5487 .
[Pergolizzi 2015] Pergolizzi, G.; Cominetti, M.M.; Butt, J.N.; Field, R.A.; Bowater, R.P.; Wagner, G.K. Base-modified NAD and AMP derivatives and their activity against bacterial DNA ligases (2015), Org. Biomol. Chem., 13, 6380-6398 .
[Hale 2015] Hale, M.; Brassington, C.; Carcanague, D.; Embrey, K.; Eyermann, C.; Giacobbe, R.; Gingipalli, L.; Gowravaram, M.; Harang, J.; Howard, T.; Ioannidis, G.; Jahic, H.; Kutschke, A.; Laganas, V.; Loch, J.; Miller, M.; Murphy-Benenato, K.; Oguto, H.; Otterbein, L-; Patel, S.J.; Sapiro, A.B.; Boriack-Sjodin, A. From fragments to leads Novel bacterial NAD+-dependent DNA ligase inhibitors (2015), Tetrahedron Lett., 56, 3108-3112 .